# Hydroxyacetone phosphate
KEGG compound C03505
Also called: Acetol phosphate

Properties:
Formula: C3H7O5P
Exact mass: 154.0031
Mol weight: 154.06

Reactions:
Propane-1,2-diol 1-phosphate + NAD+ <=> Hydroxyacetone phosphate + NADH + H+ (R04236, EC 1.1.1.7)

Cross-references:
PubChem: 6316
ChEBI: 15362
NIKKAJI: J577.301F
